Reaction: ubiquinol-7 + fumarate = ubiquinone-7 + succinate
Mass and charge balanced.
Compounds:
- ubiquinol-7 (MNXM13205; chebi:84432), C44H68O4, charge 0, SMILES COC1=C(O)C(C)=C(C/C=C(\C)CC/C=C(\C)CC/C=C(\C)CC/C=C(\C)CC/C=C(\C)CC/C=C(\C)CCC=C(C)C)C(O)=C1OC
- fumarate (MNXM737340; chebi:29806), C4H2O4, charge -2, SMILES O=C([O-])/C=C/C(=O)[O-]
- ubiquinone-7 (MNXM13206; chebi:46448), C44H66O4, charge 0, SMILES COC1=C(OC)C(=O)C(C/C=C(\C)CC/C=C(\C)CC/C=C(\C)CC/C=C(\C)CC/C=C(\C)CC/C=C(\C)CCC=C(C)C)=C(C)C1=O
- succinate (MNXM25; chebi:30031), C4H4O4, charge -2, SMILES O=C([O-])CCC(=O)[O-]

The same reaction in each source database:
- ModelSEED: Succinate + coenzyme-Q7 = Fumarate + ubiquinol(7)

Names: Succinic dehydrogenase; SUCCINATE-DEHYDROGENASE-UBIQUINONE-RXN.m.chlamyexp.CPD-9717_CPD-9955; Succinate dehydrogenase (ubiquinone); SUCCINATE-DEHYDROGENASE-UBIQUINONE-RXN.w.chlamyexp.CPD-9717_CPD-9955; succinate dehydrogenase
EC numbers: 1.3.5.1 (succinate dehydrogenase)
Source identifiers: ModelSEED rxn38991, ModelSEED rxn38992
MetaNetX MNXR182671
